Signaling pathways involved in the action of A3AR agonists
Pharmacological and Therapeutic Effects of A3 Adenosine Receptor (A3AR) Agonists. Pnina Fishman, et al. Drug Discov Today. ;17(7-8):359-366. PMC3289754, Figure 1

Signaling pathways involved in the action of A3AR agonists. Pathways proposed to be involved in anticancer, antiinflammatory, and cardioprotective effects of A3AR agonists. A3AR signals through both G protein-dependent (via Gi or β,γ subunits) and independent pathways. Translocation of arrestin to the A3AR would be associated with receptor downregulation [] and G protein-independent signaling. Not all pathways are present in all circumstances, and other pathways not shown can also affect cell survival, proliferation, and differentiation. In cancer (blue arrows), activation of the A3AR corrects an imbalance in the downstream Wnt signaling pathway [,]. Administration of an A3 agonist to activate its cell surface receptor inhibits the formation of cAMP and indirectly decreases phosphorylation (and therefore decreased inactivation) of the serine/threonine kinase GSK-3β. The resulting increased phosphorylation of β-catenin causes it to be removed from the cytoplasm by ubiquitination and therefore preventing its nuclear import. This results in a net suppression of cyclin D1 and c-myc, which leads to cell growth inhibition. With respect to cancer, NF-κB is a potent anti-apoptotic agent in malignant cells and its activation is strongly associated with tumors []. Additionally, as a major cell survival signal, NF-κB is involved in multiple steps in carcinogenesis and in cancer cells‘ resistance to chemo- and radiotherapy. Thus, drugs aimed to decrease expression or activity of NF-κB could abrogate its anti-apoptotic effect. In inflammatory models [,,,,,], the reduced activation of NF-κB (in synoviocytes, neutrophils, and other immune cells) has an antiinflammatory effect, in part by reducing the expression of TNF-α. Opposite effects of A3AR activation on some of these pathways (green arrows) are associated with myeloprotective (via increased NF-κB in splenocytes []) and cardioprotective (GSK-3β inhibition []) responses to A3AR agonists. In the heart, there are opposing effects of GSK-3β at different stages of prolonged ischemia (GSK-3β protects) and reperfusion (GSK-3β inhibition protects) [].
